Relations of Homo sapiens OSMR-DT in Comparative Toxicogenomics Database, through Pathway Commons

OSMR-DT is affected by Aflatoxin B2 alpha [PMID 30157460]; Lactic Acid [PMID 30851411]; aflatoxin B1 [PMID 30157460].